MNXR104809: 5,6,7,8-Tetrahydrofolate:NAD+ oxidoreductase

Reaction: 2 NADH + 2 H(+) + folate = (6S)-5,6,7,8-tetrahydrofolate + 2 NAD(+)
Mass and charge balanced.
Compounds:
- NADH (MNXM10; chebi:57945), C21H27N7O14P2, charge -2, SMILES NC(=O)C1=CN([C@@H]2O[C@H](COP(=O)([O-])OP(=O)([O-])OC[C@H]3O[C@@H](N4C=NC5=C4N=CN=C5N)[C@H](O)[C@@H]3O)[C@@H](O)[C@H]2O)C=CC1
- H(+) (MNXM1; mnx:PROTON), H, charge 1, SMILES [H+]
- folate (MNXM617; chebi:62501), C19H17N7O6, charge -2, SMILES NC1=NC2=C(N=C(CNC3=CC=C(C(=O)N[C@@H](CCC(=O)[O-])C(=O)[O-])C=C3)C=N2)C(=O)N1
- (6S)-5,6,7,8-tetrahydrofolate (MNXM1103936; chebi:57453), C19H21N7O6, charge -2, SMILES NC1=NC2=C(N[C@@H](CNC3=CC=C(C(=O)N[C@@H](CCC(=O)[O-])C(=O)[O-])C=C3)CN2)C(=O)N1
- NAD(+) (MNXM8; chebi:57540), C21H26N7O14P2, charge -1, SMILES NC(=O)C1=CC=C[N+]([C@@H]2O[C@H](COP(=O)([O-])OP(=O)([O-])OC[C@H]3O[C@@H](N4C=NC5=C4N=CN=C5N)[C@H](O)[C@@H]3O)[C@@H](O)[C@H]2O)=C1
EC numbers: 1.5.1.3 (dihydrofolate reductase)

The same reaction in each source database:
- BiGG THFOR1 (5,6,7,8-Tetrahydrofolate:NAD+ oxidoreductase): 2 Nicotinamide adenine dinucleotide + 5,6,7,8-Tetrahydrofolate = 2 H+ + 2 Nicotinamide adenine dinucleotide - reduced + Folate
- KEGG R00937 (5,6,7,8-tetrahydrofolate:NAD+ oxidoreductase): Tetrahydrofolate + 2 NAD+ <=> Folate + 2 NADH + 2 H+
- ModelSEED rxn14120 (5,6,7,8-tetrahydrofolate:NAD+ oxidoreductase; R00937): 2 NAD + Tetrahydrofolate = 2 NADH + 2 H+ + Folate
- VMH FOLR3: 2 Nicotinamide adenine dinucleotide + 5,6,7,8-Tetrahydrofolate => h + 2 Nicotinamide adenine dinucleotide - reduced + Folate
